flavin salvage

Source: MetaCyc pathway diagram

Processes:
1. riboflavin + ATP => H+ + ADP + FMN
   catalysed by: riboflavin kinase; riboflavin kinase [mitochondrial inner membrane]; RibC; bifunctional riboflavin kinase / FMN adenylyltransferase; RibF
2. H+ + ATP + FMN => FAD + diphosphate
   catalysed by: RibF; RibL (needs or is activated by Co2+) (inhibited by diphosphate); bifunctional riboflavin kinase / FMN adenylyltransferase; RibC; FAD synthetase

Identifier: PWY66-366
